Organism: Homo sapiens
Source: CORUM
Cell line: osteoblastic cells
Purification: coimmunoprecipitation
Reference: PMID 16878156

Subunits (2):
- ITGB5 (integrin subunit beta 5): Integrin beta-5
- ITGA3 (integrin subunit alpha 3): Integrin alpha-3

Complex: ITGA3-ITGB5 complex
The direct biological implication of integrin alpha3beta1 on the surface of transformed cells increased migratory capacity of these cells contributing to the acquisition of malignant phenotype and may represent a novel therapeutic target. (PMID:16878156)
Synonyms: alpha3-beta5 integrin complex
Functions: cell adhesion; integrin complex
